Reaction: selenite [side 1] + H(+) [side 1] + ADP [side 1] + phosphate [side 1] = selenite [side 2] + ATP [side 1] + H2O [side 1]
Mass and charge balanced. Transport between compartments.
Compounds:
- selenite (MNXM1157; chebi:18212), O3Se, charge -2, SMILES O=[Se]([O-])[O-]
- H(+) (MNXM1; mnx:PROTON), H, charge 1, SMILES [H+]
- ADP (MNXM40333; chebi:456216), C10H12N5O10P2, charge -3, SMILES NC1=NC=NC2=C1N=CN2[C@@H]1O[C@H](COP(=O)([O-])OP(=O)([O-])[O-])[C@@H](O)[C@H]1O
- phosphate (MNXM9; chebi:43474), HO4P, charge -2, SMILES [H]OP(=O)([O-])[O-]
- ATP (MNXM3; chebi:30616), C10H12N5O13P3, charge -4, SMILES NC1=NC=NC2=C1N=CN2[C@@H]1O[C@H](COP(=O)([O-])OP(=O)([O-])OP(=O)([O-])[O-])[C@@H](O)[C@H]1O
- H2O (WATER; mnx:WATER), H2O, charge 0, SMILES [H]O[H]

The same reaction in each source database:
- BiGG: ADP C10H12N5O10P2 [cytosol] + H+ [cytosol] + Phosphate [cytosol] + Selenite [cytosol] = ATP C10H12N5O13P3 [cytosol] + H2O H2O [cytosol] + Selenite [periplasm]
- MetaCyc: selenite [outside] + H2O [inside] + ATP [inside] => selenite [inside] + ADP [inside] + phosphate [inside] + H+ [inside]
- ModelSEED: H2O [inside] + ATP [inside] + Selenite [outside] = ADP [inside] + Phosphate [inside] + H+ [inside] + Selenite [inside]

Names: Selenite ABC transporter (periplasm); TRANS-RXN0-479.cp

Source identifiers: BiGG SLNTabcpp, MetaCyc TRANS-RXN0-479, ModelSEED rxn29219
MetaNetX MNXR124028
